Automatic matches of the figure's words to Homo sapiens gene names (unchecked): CD80, IDO1, APC

Caption: IDO- and cell-mediated immunosuppression. Tryptophan is an essential amino acid that is catalyzed by the IDO enzyme into kynurenine. The kynurenine pathway is immunosuppressive in nature because the catabolites have inhibitory effects on lymphocytes, and the depletion of tryptophan leads to T cell cycle arrest and reduced proliferation. PD-1 and CTLA-4 are immune checkpoint molecules expressed on T cells, which also negatively regulate T cell immunity upon recognition of their cognate ligands on antigen-presenting cells. D-1-MT is an inhibitor of the IDO enzyme.
Paper: Testing Possible Risk Factors for Idiosyncratic Drug-Induced Liver Injury Using an Amodiaquine Mouse Model and Co-treatment with 1-Methyl-d-Tryptophan or Acetaminophen. Tiffany Cho, et al. ACS Omega. 2021 Feb 23;6(7):4656-4662. PMC7905801, Figure 1
Pathway figure: IDO- and cell-mediated immunosuppression
